Regulatory module: Module M54: purine nucleoside catabolic process
Species: Escherichia coli str. K-12 substr. MG1655
Database: Abasy Atlas
Enriched processes: purine nucleoside catabolic process (GO:0006152, q = 2.1e-02); nucleoside transport (GO:0015858, q = 2.8e-02); NAD salvage (GO:0034355, q = 2.1e-02); nucleobase-containing small molecule metabolic process (GO:0055086, q = 3.5e-05); nucleoside transmembrane transport (GO:1901642, q = 2.8e-02)
Method: natural decomposition of the regulatory network into locally independent modules

Genes:
- xapA: xanthosine phosphorylase
- xapB: xanthosine:H+ symporter XapB
- xapR: XapR transcriptional activator
